Pathway: polypeptide chain elongation
Organism: Schizosaccharomyces pombe (strain 972 / ATCC 24843) (Fission yeast)

Class: Protein biosynthesis

Member: Elongation factor G, mitochondrial, gene mef1, UniProt Q9USZ1
  Location: Mitochondrion
  Function: Mitochondrial GTPase that catalyzes the GTP-dependent ribosomal translocation step during translation elongation. During this step, the ribosome changes from the pre-translocational (PRE) to the post-translocational (POST) state as the newly formed A-site-bound peptidyl-tRNA and P-site-bound deacylated tRNA move to the P and E sites, respectively. Catalyzes the coordinated movement of the two tRNA molecules, the mRNA and conformational changes in the ribosome.
  Evidence for the pathway: by sequence model
Member: Elongation factor 3, gene tef3, UniProt O94489, EC 3.6.4.-
  ATP + H2O = ADP + phosphate + H(+) [RHEA:13065]
  Location: Cytoplasm, cytosol
  Function: Ribosome-dependent ATPase that functions in cytoplasmic translation elongation (PubMed:29300771). Required for the ATP-dependent release of deacylated tRNA from the ribosomal E-site during protein biosynthesis (By similarity). Stimulates the eEF1A-dependent binding of aminoacyl-tRNA to the ribosomal A-site, which has reduced affinity for tRNA as long as the E-site is occupied (By similarity). Assists translation termination by stimulating the release of nascent protein from the ribosome by release factors (By similarity).
  Evidence for the pathway: curator inference
Member: Elongation factor Ts, mitochondrial, gene tsf1, UniProt Q9HGL5
  Location: Mitochondrion matrix
  Function: Associates with the EF-Tu.GDP complex and induces the exchange of GDP to GTP (PubMed:15695360). It remains bound to the aminoacyl-tRNA.EF-Tu.GTP complex up to the GTP hydrolysis stage on the ribosome. Participates in mitochondrial translation (PubMed:15695360).
  Evidence for the pathway: experimental (PMID:15695360)
Member: Elongation factor Tu, mitochondrial, gene tuf1, UniProt Q9Y700, EC 3.6.5.3
  GTP + H2O => GDP + phosphate + H(+) [RHEA:19669]
  Location: Mitochondrion matrix
  Function: G protein that, in its active GTP-bound form, binds to and delivers aminoacyl-tRNA to the A-site of mitochondrial ribosomes during protein biosynthesis. Participates in mitochondrial translation.
  Evidence for the pathway: by similarity
